12-ketoendrin
Drosophila simulans, Comparative Toxicogenomics Database, MeSH C041597

Interactions in context:
- 12-ketoendrin inhibits the reaction [1-(4-ethynylphenyl)-4-propyl-2,6,7-trioxabicyclo(2.2.2)octane binds to RDL protein] (PMID 7885191)
